Pathway figure: Sketched summary of the different actions by oligomers and fibrillar aggregates in LAN5 cell apoptosis activation
Paper: Aβ Oligomers and Fibrillar Aggregates Induce Different Apoptotic Pathways in LAN5 Neuroblastoma Cell Cultures. Pasquale Picone, et al. Biophys J. 2009 May 20;96(10):4200-4211. PMC2712196, F13
Possible Homo sapiens genes, matched automatically to the figure's text: CASP3, CASP12, CASP2, CASP14, CASP4, CASP9, CASP1, CASP5, CASP6, CASP7, CASP10, CASP8

Caption: A sketched summary of the different actions by oligomers and fibrillar aggregates in LAN5 cell apoptosis activation. Aggregates, disturbing and/or obstructing the cellular membrane, activate the extrinsic apoptotic pathway upon caspase 8 and subsequently caspase 3 mediated signaling. Oligomers can induce apoptosis by caspase 8 activation, but principally promote cell stress, inducing the release of mitochondrial cytochrome c and activation of caspase 9 and subsequently caspase 3.
